cadmium acetate
Homo sapiens, Comparative Toxicogenomics Database, MeSH C028031

Cadmium acetate results in increased expression of mRNA:
- AGPAT1, BAX, CDKN1A, EEF1A1, ENO1, FTL, HLA-B, HMOX1, MAP2K5, MIF, NAA80, NR4A3, PNKD, PTBP1, PTGS2, S100A6, TAF10, TMSB4X, TPI1, UBL5, VEGFA (PMID 12965115)
- B4GALT2, BCL6, CCL18, DNAJB1, FOSB, MT1X, MTA1, RGS2, STAC (PMID 18155341)
- CXCL8, IL10, IL6 (PMID 27427241)
- NR4A1, NR4A2 (PMID 15016657)
- AKR1C3 (PMID 21787718)

Cadmium acetate results in decreased expression of mRNA:
- ACTG2, BMPR1A, CCT3, CD46, CREG1, E2F1, ENO1, FBLN1, HLA-F, IFI16, IFNGR2, KALRN, MAD2L1, NUCLEOLIN, NMT1, PABPC4, PLP2, PRSS23, RAD23B, TP53, TUBB (PMID 18155341)
- CDK1, POLA1, RB1, TK1 (PMID 20839231)
- SLC31A1, SP1 (PMID 24132751)
- TOPBP1 (PMID 38294748)

Cadmium acetate results in increased expression of protein:
- BCL2, CAPNS1, MDM2 (PMID 15450950)
- AKR1C3 (PMID 21787718)
- CDKN1A (PMID 20839231)
- HMOX1 (PMID 27427241)

Cadmium acetate results in increased cleavage of protein:
- BAX, CAPNS1 (PMID 16169029)
- BID, PARP1 (PMID 15450950)

Cadmium acetate results in decreased secretion of protein:
- IFNG, IL10, IL1B, TNF (PMID 16510232)

Cadmium acetate results in increased activity of protein:
- CASP3, CASP8, CASP9 (PMID 15450950)

Cadmium acetate results in decreased expression of protein:
- CDK1 (PMID 20839231)
- CDKN1A (PMID 15450950)
- TOPBP1 (PMID 38294748)

Cadmium acetate results in increased phosphorylation of protein:
- AKT1 (PMID 21787718)
- TP53 (PMID 20839231)

Cadmium acetate results in increased secretion of protein:
- CXCL8, IL6 (PMID 27427241)

Cadmium acetate affects the localization of protein:
- E2F1 (PMID 20839231)

Cadmium acetate results in decreased activity of protein:
- E2F1 (PMID 20839231)

Cadmium acetate results in decreased phosphorylation of protein:
- RB1 (PMID 20839231)

Interactions in context:
- 2-(4-morpholinyl)-8-phenyl-4H-1-benzopyran-4-one inhibits the reaction [cadmium acetate results in increased expression of AKR1C3 protein] (PMID 21787718)
- Acetylcysteine inhibits the reaction [cadmium acetate results in increased expression of AKR1C3 protein] (PMID 21787718)
- Cycloheximide inhibits the reaction [cadmium acetate results in increased expression of AKR1C3 protein] (PMID 21787718)
- Acetylcysteine inhibits the reaction [cadmium acetate results in increased phosphorylation of AKT1 protein] (PMID 21787718)
- Acetylcysteine inhibits the reaction [cadmium acetate results in increased cleavage of BAX protein] (PMID 16169029)
- CAPNS1 affects the reaction [cadmium acetate results in increased cleavage of BAX protein] (PMID 16169029)
- Acetylcysteine inhibits the reaction [cadmium acetate results in increased cleavage of BID protein] (PMID 16169029)
- cadmium acetate results in increased cleavage of and results in increased localization of BID protein (PMID 16169029)
- CASP8 affects the reaction [cadmium acetate results in increased cleavage of BID protein] (PMID 15450950, 16169029)
- isoleucyl-glutamyl-threonyl-aspartic acid fluoromethyl ketone analog inhibits the reaction [cadmium acetate results in increased cleavage of BID protein] (PMID 15450950, 16169029)
- cadmium acetate results in increased cleavage of and results in increased activity of CAPNS1 protein (PMID 15450950)
- Acetylcysteine inhibits the reaction [cadmium acetate results in increased activity of CASP3 protein] (PMID 16169029)
- isoleucyl-glutamyl-threonyl-aspartic acid fluoromethyl ketone analog inhibits the reaction [cadmium acetate results in increased activity of CASP3 protein] (PMID 15450950, 16169029)
- Acetylcysteine inhibits the reaction [cadmium acetate results in increased activity of CASP8 protein] (PMID 16169029)
- Acetylcysteine inhibits the reaction [cadmium acetate results in increased activity of CASP9 protein] (PMID 16169029)
- cadmium acetate results in decreased activity of [CCNE1 protein binds to CDK1 protein] (PMID 20839231)
- cadmium acetate promotes the reaction [CDKN1A protein binds to CDK1 protein] (PMID 20839231)
- 2-(2-amino-3-methoxyphenyl)-4H-1-benzopyran-4-one inhibits the reaction [cadmium acetate results in increased secretion of CXCL8 protein] (PMID 27427241)
- 4-(4-fluorophenyl)-2-(4-hydroxyphenyl)-5-(4-pyridyl)imidazole inhibits the reaction [cadmium acetate results in increased secretion of CXCL8 protein] (PMID 27427241)
- Acetylcysteine inhibits the reaction [cadmium acetate results in increased secretion of CXCL8 protein] (PMID 27427241)
- pyrazolanthrone inhibits the reaction [cadmium acetate results in increased secretion of CXCL8 protein] (PMID 27427241)
- Thiourea inhibits the reaction [cadmium acetate results in increased secretion of CXCL8 protein] (PMID 27427241)
- cadmium acetate promotes the reaction [RB1 protein modified form binds to E2F1 protein] (PMID 20839231)
- Acetylcysteine inhibits the reaction [cadmium acetate results in increased expression of FAS protein] (PMID 16169029)
- Acetylcysteine inhibits the reaction [cadmium acetate results in increased expression of HMOX1 protein] (PMID 21787718)
- cadmium acetate results in increased expression of and affects the localization of HMOX1 protein (PMID 21787718)
- 2-(2-amino-3-methoxyphenyl)-4H-1-benzopyran-4-one inhibits the reaction [cadmium acetate results in increased secretion of IL6 protein] (PMID 27427241)
- 4-(4-fluorophenyl)-2-(4-hydroxyphenyl)-5-(4-pyridyl)imidazole inhibits the reaction [cadmium acetate results in increased secretion of IL6 protein] (PMID 27427241)
- Acetylcysteine inhibits the reaction [cadmium acetate results in increased secretion of IL6 protein] (PMID 27427241)
- pyrazolanthrone promotes the reaction [cadmium acetate results in increased secretion of IL6 protein] (PMID 27427241)
- RELA protein affects the reaction [cadmium acetate results in increased secretion of IL6 protein] (PMID 27427241)
- Thiourea inhibits the reaction [cadmium acetate results in increased secretion of IL6 protein] (PMID 27427241)
- Acetylcysteine inhibits the reaction [cadmium acetate results in increased expression of NFE2L2 protein] (PMID 21787718)
- cadmium acetate results in increased expression of and affects the localization of NFE2L2 protein (PMID 21787718)
- 2-(2-amino-3-methoxyphenyl)-4H-1-benzopyran-4-one inhibits the reaction [cadmium acetate results in increased expression of NR4A1 protein] (PMID 15016657)
- cadmium acetate results in increased expression of and results in increased activity of NR4A1 protein (PMID 15016657)
- Cyclosporine inhibits the reaction [cadmium acetate results in increased expression of NR4A1 protein] (PMID 15016657)
- N-(2-(4-bromocinnamylamino)ethyl)-5-isoquinolinesulfonamide inhibits the reaction [cadmium acetate results in increased expression of NR4A1 protein] (PMID 15016657)
- cadmium acetate results in increased degradation of and affects the localization of TP53 protein (PMID 15450950)

Effects on cell and tissue processes:
- 2-(2-amino-3-methoxyphenyl)-4H-1-benzopyran-4-one promotes the reaction [cadmium acetate results in decreased cell population proliferation], in Nasal Septum, Cell Line, Tumor (PMID 21787718)
- 2-(4-morpholinyl)-8-phenyl-4H-1-benzopyran-4-one inhibits the reaction [cadmium acetate results in decreased cell population proliferation], in Nasal Septum, Cell Line, Tumor (PMID 21787718)
- Acetylcysteine affects the reaction [cadmium acetate results in decreased cell population proliferation], in Nasal Septum, Cell Line, Tumor (PMID 21787718)
- benzyloxycarbonylleucyl-leucyl-leucine aldehyde promotes the reaction [cadmium acetate results in decreased cell population proliferation], in Nasal Septum, Cell Line, Tumor (PMID 21787718)
- cadmium acetate results in decreased cell population proliferation, in Nasal Septum, Cell Line, Tumor (PMID 21787718)
- Go 6976 promotes the reaction [cadmium acetate results in decreased cell population proliferation], in Nasal Septum, Cell Line, Tumor (PMID 21787718)
- cadmium acetate results in increased positive regulation of apoptotic process, in Human Umbilical Vein Endothelial Cells (PMID 38294748)
- Acetylcysteine inhibits the reaction [cadmium acetate results in increased reactive oxygen species metabolic process], in Nasal Septum, Cell Line, Tumor (PMID 21787718)
- cadmium acetate results in increased reactive oxygen species metabolic process, in Nasal Septum, Cell Line, Tumor (PMID 21787718)
